HP1BP3 (heterochromatin protein 1, binding protein 3)
Signalling relations curated in SPIKE. Organism: Homo sapiens.

- Upstream: ATM regulates (effect not stated) HP1BP3 by phosphorylation [Matsuoka 2007, PMID 17525332]